# Tnfrsf12a
Organism: Mus musculus
Protein name: Tumor necrosis factor receptor superfamily member 12A

Ligands in cell-cell communication lists:
- Tnfsf12 (Tumor necrosis factor ligand superfamily member 12): listed by Baccin 2020, Cain 2020, CellChatDB v2, CellTalkDB, ConnectomeDB2025, LIANA mouse consensus, NicheNet v1, OmniPath ligrecextra, Skelly 2018, Yuzwa 2016; TWEAK signalling; secreted signaling; KEGG: mmu04060; inferred from the human pair; stimulation; Cytokine; both ligand; curators' verdict: correct; PMID 12821115, 11728344, 12529173, 16189514, 23438059, 16526941, 12787562, 11239407, 23750247
- Nectin2 (Nectin-2): listed by NicheNet v1; predicted
- Pvr: listed by NicheNet v1; predicted
- Q8BXS2: listed by OmniPath ligrecextra; stimulation; PMID 12529173, 11728344, 16189514, 23438059, 16526941, 12787562, 11239407, 23750247